Pathway figure: Proteasome-dependent degradation of replisome components regulates faithful DNA replication
Paper: Proteasome-dependent degradation of replisome components regulates faithful DNA replication. Laura C Roseaulin, et al. Cell Cycle. 2013 Aug 15;12(16):2564-2569. PMC3865046, F1
Candidate Homo sapiens genes, from OCR of the figure and alias matching: SKP1, RBX1, ATR, ATRIP, PCNA, TIMELESS, MRC1, TIPIN, CDS1

Caption: Figure 1. Checkpoint activation and regulation of the replisome complex. (A) The replication checkpoint in fission yeast. Replication stress activates the Rad3-dependent checkpoint pathway, which is mediated by Mrc1 and the Swi1-Swi3 FPC. Rad3 sends a checkpoint signal to downstream checkpoint effector Cds1 to arrest the cell cycle and facilitate DNA repair pathways. Functional human homologs are indicated in parentheses. (B) SCFPof3-dependent replisome ubiquitination in response to replication stress. Natural impediments generate replication stress that activates SCFPof3 and ubiquitinates several replisome components for degradation. Replication stress also causes RPA accumulation, leading to checkpoint activation.
